cypermethrin
Tor putitora, Comparative Toxicogenomics Database, MeSH C017160

Cypermethrin affects the activity of protein:
- CAT, GSR (PMID 25374374)

Effects on cell and tissue processes:
- cypermethrin results in increased lipid catabolic process, in Liver (PMID 25374374)
- cypermethrin results in increased lipid catabolic process, in Brain (PMID 25374374)
- cypermethrin results in increased lipid catabolic process, in Gills (PMID 25374374)
- cypermethrin results in increased lipid catabolic process, in Muscles (PMID 25374374)
